iAM_Pv461: Selenoamino acid metabolism
Organism: Plasmodium vivax Sal-1
3 reactions and 1 gene.
The model file names no subsystems; reactions are grouped by the subsystem or pathway that their identifiers have in BiGG, VMH, KEGG or MetaCyc, so a group may be only a fragment of its pathway.

1. Selenocysteine lyase (SELCYSLY2)
   Pyridoxine 5'-phosphate + Selenocysteine → L-Alanine + H+ + Pyridoxal 5'-phosphate + Selenide  (cytosol)
   MetaNetX MNXR104312

2. Selenophosphate synthase (SELNPS), EC 2.7.9.3
   ATP + H2O + Selenide → AMP + Phosphate + Selenophosphate  (cytosol)
   Genes: PVX_098960
   Rhea 18740, 18739; KEGG R03595; MetaNetX MNXR104322

3. Selenocysteine lyase (nadph) (SELCYSLY3)
   NADPH + Selenocysteine → L-Alanine + NADP+ + Selenide  (cytosol)
   MetaNetX MNXR104313